GTSCR1 (Homo sapiens): relations recorded in Comparative Toxicogenomics Database

GTSCR1 is affected by tebuconazole [PMID 30458266].